# ZNF879
Organism: Homo sapiens
Identifier: B4DU55
Protein name: Zinc finger protein 879

Regulation collected from pathway and interaction resources:
1. Transcription factors without a cited paper, each regulates transcription of ZNF879: STAT1 [KEGG, PAZAR, DoRothEA confidence A]

Intercellular roles and location: intracellular